# Escitalopram (INN)
KEGG drug D07913
Also called: Esertia (TN)

## Properties
- Formula: C20H21FN2O
- Exact mass: 324.1638
- Mol weight: 324.39

## Efficacy
- Antidepressant, Selective serotonin reuptake inhibitor (SSRI)

## Targets
- SLC6A4 (HTT)

## Pathways of the targets
- Serotonergic synapse (hsa04726)

## Metabolism
- Enzyme: CYP3A4, CYP2C19, CYP2D6; MAO, AOX1

## Interactions
- CYP inhibition: CYP2D6

## Class
- Neuropsychiatric agent
- DG01659  Selective serotonin reuptake inhibitor (SSRI)
- Metabolizing enzyme substrate
- DG01639  CYP2C19 substrate
- DG01644  CYP2D6 substrate
- DG01633  CYP3A/CYP3A4 substrate
- DG02913  CYP3A4 substrate
- DG02953  AOX1 substrate
- DG02917  MAO substrate
- Metabolizing enzyme inhibitor
- DG01645  CYP2D6 inhibitor

## Classification
- Anatomical Therapeutic Chemical (ATC) classification > N NERVOUS SYSTEM > N06 PSYCHOANALEPTICS > N06A ANTIDEPRESSANTS > N06AB Selective serotonin reuptake inhibitors > N06AB10 Escitalopram
- Drug groups > Neuropsychiatric agent > DG01659  Selective serotonin reuptake inhibitor (SSRI) > DG00947  Escitalopram
- Drug groups > Metabolizing enzyme substrate > DG01639  CYP2C19 substrate > DG00947  Escitalopram
- Drug groups > Metabolizing enzyme substrate > DG01644  CYP2D6 substrate > DG00947  Escitalopram
- Drug groups > Metabolizing enzyme substrate > DG01633  CYP3A/CYP3A4 substrate > DG02913  CYP3A4 substrate > DG00947  Escitalopram
- Drug groups > Metabolizing enzyme substrate > DG02953  AOX1 substrate > DG00947  Escitalopram
- Drug groups > Metabolizing enzyme substrate > DG02917  MAO substrate > DG00947  Escitalopram
- Drug groups > Metabolizing enzyme inhibitor > DG01645  CYP2D6 inhibitor > DG00947  Escitalopram
- Target-based classification of drugs > Transporters > Solute carrier family > SLC6 > SLC6A4 (HTT)
- Drug metabolizing enzymes and transporters [br08309.html] > Drug metabolizing enzymes

## Comment
- Citalopram derivative
- ATC code: N06AB10
- Chemical structure group: DG00947
- Product (DG00947): D02567<JP/US>

## Cross-references
- CAS: 128196-01-0
- PubChem: 96024609
- PDB-CCD: 68P[PDBj]
- LigandBox: D07913
